Organism: Rhodospirillales
Source: RegPrecise 3
Regulator type: Transcription factor
Regulation mode: repressor (activator)
Genomes: Azospirillum sp. B510 (3 genes); Rhodospirillum centenum SW (3 genes)
Most common sites: GCTGTATCCGTTTGAATATATA, GATGTATTCTCATGGATACATC

Regulated gene orthologs, most conserved first:
- modA (Molybdate ABC transporter, substrate-binding protein): 2 of 2 genomes (AZL_015260, RC1_2219)
- modB (Molybdate ABC transporter, permease protein): 2 of 2 genomes (AZL_015250, RC1_2218)
- modC (Molybdate ABC transporter, ATP-binding protein): 2 of 2 genomes (AZL_015240, RC1_2216)

Regulog: ModE2 - Rhodospirillales
Biological process: Molybdenum homeostasis
Effector: Molybdate
Regulator family: ModE
